Reaction: glycine + 3-phenylpropanoyl-CoA = CoA + Phenylpropionylglycine
Mass and charge balanced.

The same reaction in each source database:
- MetaCyc: 3-phenylpropanoyl-CoA + glycine = N-(3-phenylpropanoyl)glycine + coenzyme A + H+
- ModelSEED: Glycine + 3-phenylpropionyl-CoA = CoA + H+ + 2-(3-phenylpropanamido)acetate

Names: glycine N-acyltransferase
EC numbers: 2.3.1.13 (glycine N-acyltransferase)
Source identifiers: MetaCyc RXN-15657, ModelSEED rxn47624
MetaNetX MNXR119526
